CCDC88C: pathway-derived functional interactions
Reactome functional interaction network. Organism: Homo sapiens.

- CCDC88C is functionally linked, without direction, to [same complex, shared input] DVL2, DVL3.